MNXR206777: reaction in the MetaNetX namespace

Reaction: riboflavin (MNXM270) [side 1] + Na(+) (MNXM27) [side 1] = riboflavin (MNXM270) [side 2] + Na(+) (MNXM27) [side 2]
Mass and charge balanced. Transport between compartments.
Compounds:
- riboflavin (MNXM270; chebi:57986), C17H19N4O6, charge -1, SMILES CC1=C(C)C=C2C(=C1)N=C1C(=O)[N-]C(=O)N=C1N2C[C@H](O)[C@H](O)[C@H](O)CO
- Na(+) (MNXM27; chebi:29101), Na, charge 1, SMILES [Na+]

The same reaction in each source database:
- VMH RIBFLVt4pp: Sodium [periplasm] + Riboflavin [periplasm] => Riboflavin [cytosol] + Sodium [cytosol]
